Organism: Corynebacterium jeikeium (strain K411)

Member: Thymidylate synthase, gene thyA (jk0441), UniProt Q4JX59, EC 2.1.1.45
  dUMP + (6R)-5,10-methylene-5,6,7,8-tetrahydrofolate = 7,8-dihydrofolate + dTMP [RHEA:12104]
  Location: Cytoplasm
  Function: Catalyzes the reductive methylation of 2'-deoxyuridine-5'-monophosphate (dUMP) to 2'-deoxythymidine-5'-monophosphate (dTMP) while utilizing 5,10-methylenetetrahydrofolate (mTHF) as the methyl donor and reductant in the reaction, yielding dihydrofolate (DHF) as a by-product. This enzymatic reaction provides an intracellular de novo source of dTMP, an essential precursor for DNA biosynthesis.
  Evidence for the pathway: by sequence model

Pathway: dTTP biosynthesis (pyrimidine metabolism) in Corynebacterium jeikeium (strain K411).
